Organism: Rhizobiales
Source: RegPrecise 3
Regulator type: RNA regulatory element
Genomes: Mesorhizobium loti MAFF303099 (4 genes); Rhizobium sp. NGR234 (3 genes); Brucella melitensis 16M (3 genes); Xanthobacter autotrophicus Py2 (5 genes); Agrobacterium tumefaciens str. C58 (Cereon) (3 genes); Rhizobium leguminosarum bv. viciae 3841 (1 genes); Bradyrhizobium japonicum USDA 110 (3 genes); Rhodopseudomonas palustris CGA009 (3 genes); Mesorhizobium sp. BNC1 (5 genes); Sinorhizobium meliloti 1021 (3 genes); Bartonella quintana str. Toulouse (3 genes); Bradyrhizobium sp. BTAi1 (3 genes); Nitrobacter winogradskyi Nb-255 (3 genes); Rhizobium etli CFN 42 (3 genes); Azorhizobium caulinodans ORS 571 (12 genes)

Regulated gene orthologs, most conserved first:
- gcvT (Aminomethyltransferase (glycine cleavage system T protein) (EC 2.1.2.10)): 15 of 15 genomes (mlr0883, NGR_c15490, BMEII0559, Xaut_2201, Atu1464, RL2572, blr5751, RPA3848, Meso_1018, SMc02047, BQ10130, BBta_5449, Nwi_1286, RHE_CH02241, AZC_4245)
- gcvH (Glycine cleavage system H protein): 14 of 15 genomes (mlr0884, NGR_c15480, BMEII0560, Xaut_2200, Atu1463, blr5752, RPA3849, Meso_1017, SMc02048, BQ10120, BBta_5450, Nwi_1285, RHE_CH02242, AZC_4246)
- gcvP (Glycine dehydrogenase [decarboxylating] (glycine cleavage system P1 protein) (EC 1.4.4.2) / Glycine dehydrogenase [decarboxylating] (glycine cleavage system P2 protein) (EC 1.4.4.2)): 12 of 15 genomes (mlr0885, NGR_c15470, BMEII0561, Atu1462, blr5753, RPA3850, Meso_1016, SMc02049, BQ10110, BBta_5451, Nwi_1284, RHE_CH02243)
- NGR_b19840 (OsmC/Ohr family protein): 2 of 15 genomes (Xaut_2199, AZC_4247)
- gcvP1 (Glycine dehydrogenase [decarboxylating] (glycine cleavage system P1 protein) (EC 1.4.4.2)): 2 of 15 genomes (Xaut_2198, AZC_4248)
- gcvP2 (Glycine dehydrogenase [decarboxylating] (glycine cleavage system P2 protein) (EC 1.4.4.2)): 2 of 15 genomes (Xaut_2197, AZC_4249)
- dadA (D-amino acid dehydrogenase small subunit (EC 1.4.99.1)): 1 of 15 genomes (mlr9201)
- serCA (Phosphoserine aminotransferase (EC 2.6.1.52) / D-3-phosphoglycerate dehydrogenase (EC 1.1.1.95)): 1 of 15 genomes (Meso_4249)
- dppA (putative ABC transporter (substrate-binding protein)): 1 of 15 genomes (AZC_2080)
- dppB (Dipeptide transport system permease protein DppB (TC 3.A.1.5.2)): 1 of 15 genomes (AZC_2079)
- dppC (Dipeptide transport system permease protein DppC (TC 3.A.1.5.2)): 1 of 15 genomes (AZC_2078)
- dppD (Dipeptide transport system ATP-binding protein DppD): 1 of 15 genomes (AZC_2077)
- RPA1213 (MlrC-like protein): 1 of 15 genomes (AZC_2076)
- abgB (Hippurate hydrolase (EC 3.5.1.32)): 1 of 15 genomes (AZC_2075)
- argE (blr5597; putative carboxypeptidase precursor (EC 3.4.17.11)): 1 of 15 genomes (AZC_2074)

Regulog: Glycine - Rhizobiales
Biological process: Glycine metabolism
Effector: Glycine
Regulator family: RF00504
